References for The Neuropilin and Tolloid-like (Neto) Family (TC 8.A.47)
============================================================

Bosseboeuf, E., A. Chikh, A.B. Chaker, T.P. Mitchell, D. Vignaraja, R. Rajendrakumar, R.S. Khambata, T.D. Nightingale, J.C. Mason, A.M. Randi, A. Ahluwalia, and C. Raimondi. (2023). Neuropilin-1 interacts with VE-cadherin and TGFBR2 to stabilize adherens junctions and prevent activation of endothelium under flow. Sci Signal 16: eabo4863.
Brown, P.M., M.R. Aurousseau, M. Musgaard, P.C. Biggin, and D. Bowie. (2016). Kainate receptor pore-forming and auxiliary subunits regulate channel block by a novel mechanism. J. Physiol. 594: 1821-1840.
Copits, B.A. and G.T. Swanson. (2012). Dancing partners at the synapse: auxiliary subunits that shape kainate receptor function. Nat Rev Neurosci 13: 675-686.
Dutta, S., N.S. Polavaram, R. Islam, S. Bhattacharya, S. Bodas, T. Mayr, S. Roy, S.A.Y. Albala, M.I. Toma, A. Darehshouri, A. Borkowetz, S. Conrad, S. Fuessel, M. Wirth, G.B. Baretton, L.C. Hofbauer, P. Ghosh, K.J. Pienta, D.L. Klinkebiel, S.K. Batra, M.H. Muders, and K. Datta. (2022). Neuropilin-2 regulates androgen-receptor transcriptional activity in advanced prostate cancer. Oncogene. [Epub: Ahead of Print]
Gomez, K., P. Duran, R. Tonello, H.N. Allen, L. Boinon, A. Calderon-Rivera, S. Loya-López, T.S. Nelson, D. Ran, A. Moutal, N.W. Bunnett, and R. Khanna. (2023). Neuropilin-1 is essential for vascular endothelial growth factor A-mediated increase of sensory neuron activity and development of pain-like behaviors. Pain. [Epub: Ahead of Print]
He, L., J. Sun, Y. Gao, B. Li, Y. Wang, Y. Dong, W. An, H. Li, B. Yang, Y. Ge, X.C. Zhang, Y.S. Shi, and Y. Zhao. (2021). Kainate receptor modulation by NETO2. Nature 599: 325-329.
Hou, L. and Y. Du. (2023). Neuropilin 1 Promotes Unilateral Ureteral Obstruction-Induced Renal Fibrosis via RACK1 in Renal Tubular Epithelial Cells. Am. J. Physiol. Renal Physiol. [Epub: Ahead of Print]
Howe, J.R. (2014). Modulation of non-NMDA receptor gating by auxiliary subunits. J. Physiol. [Epub: Ahead of Print]
Issitt, T., E. Bosseboeuf, N. De Winter, N. Dufton, G. Gestri, V. Senatore, A. Chikh, A.M. Randi, and C. Raimondi. (2019). Neuropilin-1 Controls Endothelial Homeostasis by Regulating Mitochondrial Function and Iron-Dependent Oxidative Stress. iScience 11: 205-223.
Kong, W., M. Montano, M.J. Corley, E. Helmy, H. Kobayashi, M. Kinisu, R. Suryawanshi, X. Luo, L.A. Royer, N.R. Roan, M. Ott, L.C. Ndhlovu, and W.C. Greene. (2022). Neuropilin-1 Mediates SARS-CoV-2 Infection of Astrocytes in Brain Organoids, Inducing Inflammation Leading to Dysfunction and Death of Neuron.s. mBio e0230822. [Epub: Ahead of Print]
Li, Y.J., G.F. Duan, J.H. Sun, D. Wu, C. Ye, Y.Y. Zang, G.Q. Chen, Y.Y. Shi, J. Wang, W. Zhang, and Y.S. Shi. (2019). Neto proteins regulate gating of the kainate-type glutamate receptor GluK2 through two binding sites. J. Biol. Chem. 294: 17889-17902.
Mahadevan, V., Z. Dargaei, E.A. Ivakine, A.M. Hartmann, D. Ng, J. Chevrier, J. Ormond, H.G. Nothwang, R.R. McInnes, and M.A. Woodin. (2015). Neto2-null mice have impaired GABAergic inhibition and are susceptible to seizures. Front Cell Neurosci 9: 368.
Malik, J.R., A. Acharya, S.N. Avedissian, S.N. Byrareddy, C.V. Fletcher, A.T. Podany, and S.R. Dyavar. (2023). ACE-2, TMPRSS2, and Neuropilin-1 Receptor Expression on Human Brain Astrocytes and Pericytes and SARS-CoV-2 Infection Kinetics. Int J Mol Sci 24:.
Martinez-Martin, N., J. Marcandalli, C.S. Huang, C.P. Arthur, M. Perotti, M. Foglierini, H. Ho, A.M. Dosey, S. Shriver, J. Payandeh, A. Leitner, A. Lanzavecchia, L. Perez, and C. Ciferri. (2018). An Unbiased Screen for Human Cytomegalovirus Identifies Neuropilin-2 as a Central Viral Receptor. Cell 174: 1158-1171.e19.
McKay, J.P., D.M. Raizen, A. Gottschalk, W.R. Schafer, and L. Avery. (2004). eat-2 and eat-18 are required for nicotinic neurotransmission in the Caenorhabditis elegans pharynx. Genetics 166: 161-169.
Michishita, M., T. Ikeda, T. Nakashiba, M. Ogawa, K. Tashiro, T. Honjo, K. Doi, S. Itohara, and S. Endo. (2004). Expression of Btcl2, a novel member of Btcl gene family, during development of the central nervous system. Brain Res Dev Brain Res 153: 135-142.
Sheng, N., Y.S. Shi, and R.A. Nicoll. (2017). Amino-terminal domains of kainate receptors determine the differential dependence on Neto auxiliary subunits for trafficking. Proc. Natl. Acad. Sci. USA 114: 1159-1164.
Walker, C.S., M.M. Francis, P.J. Brockie, D.M. Madsen, Y. Zheng, and A.V. Maricq. (2006). Conserved SOL-1 proteins regulate ionotropic glutamate receptor desensitization. Proc. Natl. Acad. Sci. USA 103: 10787-10792.
Walker, C.S., P.J. Brockie, D.M. Madsen, M.M. Francis, Y. Zheng, S. Koduri, J.E. Mellem, N. Strutz-Seebohm, and A.V. Maricq. (2006). Reconstitution of invertebrate glutamate receptor function depends on stargazin-like proteins. Proc. Natl. Acad. Sci. USA 103: 10781-10786.
Wyeth, M.S., K.A. Pelkey, X. Yuan, G. Vargish, A.D. Johnston, S. Hunt, C. Fang, D. Abebe, V. Mahadevan, A. Fisahn, M.W. Salter, R.R. McInnes, R. Chittajallu, and C.J. McBain. (2017). Neto Auxiliary Subunits Regulate Interneuron Somatodendritic and Presynaptic Kainate Receptors to Control Network Inhibition. Cell Rep 20: 2156-2168.
Zheng, Y., J.E. Mellem, P.J. Brockie, D.M. Madsen, and A.V. Maricq. (2004). SOL-1 is a CUB-domain protein required for GLR-1 glutamate receptor function in C. elegans. Nature 427: 451-457.